Furaldehyde (part 3 of 9)
Homo sapiens, Comparative Toxicogenomics Database, MeSH D005662

- [Sodium Chloride co-treated with Furaldehyde] results in increased expression of and affects the localization of DYNC1H1 protein (PMID 38598786)
- [Sodium Chloride co-treated with Furaldehyde] results in increased expression of and affects the localization of DYNC1I2 protein (PMID 38598786)
- [Sodium Chloride co-treated with Furaldehyde] results in decreased expression of DYNC1LI2 protein (PMID 38598786)
- [Sodium Chloride co-treated with Furaldehyde] results in increased expression of and affects the localization of DYNC1LI2 protein (PMID 38598786)
- [pyrogallol 1,3-dimethyl ether co-treated with Furaldehyde] results in decreased expression of and affects the localization of DYNLL1 protein (PMID 38598786)
- [Furaldehyde co-treated with pyrogallol 1,3-dimethyl ether] results in increased expression of ECH1 protein (PMID 38598786)
- [Sodium Chloride co-treated with Furaldehyde] results in increased expression of and affects the localization of ECH1 protein (PMID 38598786)
- [Sodium Chloride co-treated with Furaldehyde] results in decreased expression of ECHS1 protein (PMID 38598786)
- [Sodium Chloride co-treated with Furaldehyde] results in decreased expression of and affects the localization of ECM1 protein (PMID 38598786)
- [Sodium Chloride co-treated with Furaldehyde] results in increased expression of and affects the localization of ECPAS protein (PMID 38598786)
- [Sodium Chloride co-treated with Furaldehyde] results in decreased expression of and affects the localization of EDF1 protein (PMID 38598786)
- [pyrogallol 1,3-dimethyl ether co-treated with Furaldehyde] results in decreased expression of and affects the localization of EEA1 protein (PMID 38598786)
- [Sodium Chloride co-treated with Furaldehyde] results in decreased expression of and affects the localization of EEA1 protein (PMID 38598786)
- [Sodium Chloride co-treated with Furaldehyde] results in increased expression of and affects the localization of EEF1A1 protein (PMID 38598786)
- [Sodium Chloride co-treated with Furaldehyde] results in increased expression of and affects the localization of EEF1B2 protein (PMID 38598786)
- [pyrogallol 1,3-dimethyl ether co-treated with Furaldehyde] results in increased expression of and affects the localization of EEF1D protein (PMID 38598786)
- [Sodium Chloride co-treated with Furaldehyde] results in increased expression of and affects the localization of EEF1D protein (PMID 38598786)
- [Sodium Chloride co-treated with Furaldehyde] results in increased expression of EEF1D protein (PMID 38598786)
- [Sodium Chloride co-treated with Furaldehyde] results in increased expression of and affects the localization of EEF1G protein (PMID 38598786)
- [Furaldehyde co-treated with pyrogallol 1,3-dimethyl ether] results in decreased expression of EEF2 protein (PMID 38598786)
- [Sodium Chloride co-treated with Furaldehyde] results in decreased expression of EEF2 protein (PMID 38598786)
- [Sodium Chloride co-treated with Furaldehyde] results in increased expression of and affects the localization of EEF2 protein (PMID 38598786)
- [Sodium Chloride co-treated with Furaldehyde] results in decreased expression of and affects the localization of EFHD2 protein (PMID 38598786)
- [pyrogallol 1,3-dimethyl ether co-treated with Furaldehyde] results in decreased expression of and affects the localization of EFL1 protein (PMID 38598786)
- [Sodium Chloride co-treated with Furaldehyde] results in decreased expression of and affects the localization of EFL1 protein (PMID 38598786)
- [Furaldehyde co-treated with pyrogallol 1,3-dimethyl ether] results in decreased expression of EHD3 protein (PMID 38598786)
- [Sodium Chloride co-treated with Furaldehyde] results in decreased expression of EHD3 protein (PMID 38598786)
- [Sodium Chloride co-treated with Furaldehyde] results in decreased expression of EHD4 protein (PMID 38598786)
- [Sodium Chloride co-treated with Furaldehyde] results in increased expression of EIF1AX protein (PMID 38598786)
- [Sodium Chloride co-treated with Furaldehyde] results in increased expression of and affects the localization of EIF2AK2 protein (PMID 38598786)
- [Sodium Chloride co-treated with Furaldehyde] results in increased expression of and affects the localization of EIF2S1 protein (PMID 38598786)
- [Sodium Chloride co-treated with Furaldehyde] results in increased expression of EIF2S1 protein (PMID 38598786)
- [Sodium Chloride co-treated with Furaldehyde] results in increased expression of and affects the localization of EIF2S2 protein (PMID 38598786)
- [Sodium Chloride co-treated with Furaldehyde] results in increased expression of and affects the localization of EIF2S3 protein (PMID 38598786)
- [Furaldehyde co-treated with pyrogallol 1,3-dimethyl ether] results in decreased expression of EIF3A protein (PMID 38598786)
- [pyrogallol 1,3-dimethyl ether co-treated with Furaldehyde] results in increased expression of and affects the localization of EIF3A protein (PMID 38598786)
- [Sodium Chloride co-treated with Furaldehyde] results in decreased expression of EIF3A protein (PMID 38598786)
- [Sodium Chloride co-treated with Furaldehyde] results in increased expression of and affects the localization of EIF3A protein (PMID 38598786)
- [Furaldehyde co-treated with pyrogallol 1,3-dimethyl ether] results in decreased expression of EIF3CL protein (PMID 38598786)
- [pyrogallol 1,3-dimethyl ether co-treated with Furaldehyde] results in increased expression of and affects the localization of EIF3CL protein (PMID 38598786)
- [Sodium Chloride co-treated with Furaldehyde] results in decreased expression of EIF3CL protein (PMID 38598786)
- [Sodium Chloride co-treated with Furaldehyde] results in increased expression of and affects the localization of EIF3CL protein (PMID 38598786)
- [Furaldehyde co-treated with pyrogallol 1,3-dimethyl ether] results in decreased expression of EIF3D protein (PMID 38598786)
- [Sodium Chloride co-treated with Furaldehyde] results in increased expression of and affects the localization of EIF3D protein (PMID 38598786)
- [Furaldehyde co-treated with pyrogallol 1,3-dimethyl ether] results in decreased expression of EIF3E protein (PMID 38598786)
- [pyrogallol 1,3-dimethyl ether co-treated with Furaldehyde] results in increased expression of and affects the localization of EIF3E protein (PMID 38598786)
- [Sodium Chloride co-treated with Furaldehyde] results in decreased expression of EIF3E protein (PMID 38598786)
- [Sodium Chloride co-treated with Furaldehyde] results in increased expression of and affects the localization of EIF3E protein (PMID 38598786)
- [pyrogallol 1,3-dimethyl ether co-treated with Furaldehyde] results in increased expression of and affects the localization of EIF3F protein (PMID 38598786)
- [Sodium Chloride co-treated with Furaldehyde] results in increased expression of and affects the localization of EIF3F protein (PMID 38598786)
- [pyrogallol 1,3-dimethyl ether co-treated with Furaldehyde] results in increased expression of and affects the localization of EIF3G protein (PMID 38598786)
- [Sodium Chloride co-treated with Furaldehyde] results in increased expression of and affects the localization of EIF3G protein (PMID 38598786)
- [pyrogallol 1,3-dimethyl ether co-treated with Furaldehyde] results in increased expression of and affects the localization of EIF3I protein (PMID 38598786)
- [Sodium Chloride co-treated with Furaldehyde] results in increased expression of and affects the localization of EIF3I protein (PMID 38598786)
- [Furaldehyde co-treated with pyrogallol 1,3-dimethyl ether] results in decreased expression of EIF3L protein (PMID 38598786)
- [pyrogallol 1,3-dimethyl ether co-treated with Furaldehyde] results in increased expression of and affects the localization of EIF3L protein (PMID 38598786)
- [pyrogallol 1,3-dimethyl ether co-treated with Furaldehyde] results in decreased expression of and affects the localization of EIF4A3 protein (PMID 38598786)
- [Sodium Chloride co-treated with Furaldehyde] results in increased expression of and affects the localization of EIF4A3 protein (PMID 38598786)
- [Sodium Chloride co-treated with Furaldehyde] results in decreased expression of and affects the localization of EIF4B protein (PMID 38598786)
- [pyrogallol 1,3-dimethyl ether co-treated with Furaldehyde] results in increased expression of and affects the localization of EIF4E protein (PMID 38598786)
- [Sodium Chloride co-treated with Furaldehyde] results in decreased expression of EIF4G1 protein (PMID 38598786)
- [Sodium Chloride co-treated with Furaldehyde] results in increased expression of and affects the localization of EIF4G1 protein (PMID 38598786)
- [Furaldehyde co-treated with pyrogallol 1,3-dimethyl ether] results in decreased expression of EIF4G2 protein (PMID 38598786)
- [Sodium Chloride co-treated with Furaldehyde] results in decreased expression of EIF4G2 protein (PMID 38598786)
- [Sodium Chloride co-treated with Furaldehyde] results in decreased expression of and affects the localization of EIF4H protein (PMID 38598786)
- [Sodium Chloride co-treated with Furaldehyde] results in increased expression of EIF4H protein (PMID 38598786)
- [Furaldehyde co-treated with pyrogallol 1,3-dimethyl ether] results in decreased expression of EIF5 protein (PMID 38598786)
- [Sodium Chloride co-treated with Furaldehyde] results in increased expression of and affects the localization of EIF5 protein (PMID 38598786)
- [Sodium Chloride co-treated with Furaldehyde] results in increased expression of and affects the localization of EIF5A protein (PMID 38598786)
- [Sodium Chloride co-treated with Furaldehyde] results in increased expression of and affects the localization of EIF5B protein (PMID 38598786)
- [Sodium Chloride co-treated with Furaldehyde] results in increased expression of and affects the localization of EIF6 protein (PMID 38598786)
- [Sodium Chloride co-treated with Furaldehyde] results in decreased expression of ELAVL1 protein (PMID 38598786)
- [pyrogallol 1,3-dimethyl ether co-treated with Furaldehyde] results in increased expression of and affects the localization of EMD protein (PMID 38598786)
- [Sodium Chloride co-treated with Furaldehyde] results in decreased expression of and affects the localization of EMD protein (PMID 38598786)
- [Sodium Chloride co-treated with Furaldehyde] results in increased expression of and affects the localization of EML2 protein (PMID 38598786)
- [pyrogallol 1,3-dimethyl ether co-treated with Furaldehyde] results in increased expression of and affects the localization of ENO1 protein (PMID 38598786)
- [Sodium Chloride co-treated with Furaldehyde] results in increased expression of and affects the localization of ENO1 protein (PMID 38598786)
- [Sodium Chloride co-treated with Furaldehyde] results in decreased expression of and affects the localization of EPHA2 protein (PMID 38598786)
- [pyrogallol 1,3-dimethyl ether co-treated with Furaldehyde] results in decreased expression of and affects the localization of EPPK1 protein (PMID 38598786)
- [Sodium Chloride co-treated with Furaldehyde] results in decreased expression of EPPK1 protein (PMID 38598786)
- [Sodium Chloride co-treated with Furaldehyde] results in increased expression of and affects the localization of EPPK1 protein (PMID 38598786)
- [Furaldehyde co-treated with pyrogallol 1,3-dimethyl ether] results in decreased expression of EPRS1 protein (PMID 38598786)
- [pyrogallol 1,3-dimethyl ether co-treated with Furaldehyde] results in increased expression of and affects the localization of EPRS1 protein (PMID 38598786)
- [Sodium Chloride co-treated with Furaldehyde] results in decreased expression of EPRS1 protein (PMID 38598786)
- [Sodium Chloride co-treated with Furaldehyde] results in increased expression of and affects the localization of EPRS1 protein (PMID 38598786)
- [pyrogallol 1,3-dimethyl ether co-treated with Furaldehyde] results in decreased expression of and affects the localization of ERC2 protein (PMID 38598786)
- [Sodium Chloride co-treated with Furaldehyde] results in decreased expression of and affects the localization of ERC2 protein (PMID 38598786)
- [Sodium Chloride co-treated with Furaldehyde] results in decreased expression of and affects the localization of ERH protein (PMID 38598786)
- [Sodium Chloride co-treated with Furaldehyde] results in decreased expression of and affects the localization of ERO1A protein (PMID 38598786)
- [Furaldehyde co-treated with pyrogallol 1,3-dimethyl ether] results in increased expression of ERP29 protein (PMID 38598786)
- [Sodium Chloride co-treated with Furaldehyde] results in increased expression of and affects the localization of ERP29 protein (PMID 38598786)
- [Sodium Chloride co-treated with Furaldehyde] results in increased expression of ERP29 protein (PMID 38598786)
- [Sodium Chloride co-treated with Furaldehyde] results in decreased expression of and affects the localization of ERP44 protein (PMID 38598786)
- [Sodium Chloride co-treated with Furaldehyde] results in increased expression of ERP44 protein (PMID 38598786)
- [pyrogallol 1,3-dimethyl ether co-treated with Furaldehyde] results in decreased expression of and affects the localization of ESYT1 protein (PMID 38598786)
- [Sodium Chloride co-treated with Furaldehyde] results in decreased expression of and affects the localization of ESYT1 protein (PMID 38598786)
- [pyrogallol 1,3-dimethyl ether co-treated with Furaldehyde] results in decreased expression of and affects the localization of ESYT2 protein (PMID 38598786)
- [Sodium Chloride co-treated with Furaldehyde] results in decreased expression of and affects the localization of ESYT2 protein (PMID 38598786)
- [pyrogallol 1,3-dimethyl ether co-treated with Furaldehyde] results in increased expression of and affects the localization of ETF1 protein (PMID 38598786)
- [Sodium Chloride co-treated with Furaldehyde] results in increased expression of and affects the localization of ETF1 protein (PMID 38598786)
- [Sodium Chloride co-treated with Furaldehyde] results in increased expression of and affects the localization of ETFA protein (PMID 38598786)
- [Sodium Chloride co-treated with Furaldehyde] results in increased expression of and affects the localization of ETFB protein (PMID 38598786)
- [pyrogallol 1,3-dimethyl ether co-treated with Furaldehyde] results in decreased expression of and affects the localization of ETHE1 protein (PMID 38598786)
- [Sodium Chloride co-treated with Furaldehyde] results in increased expression of and affects the localization of ETHE1 protein (PMID 38598786)
- [pyrogallol 1,3-dimethyl ether co-treated with Furaldehyde] results in decreased expression of and affects the localization of EVPL protein (PMID 38598786)
- [Sodium Chloride co-treated with Furaldehyde] results in decreased expression of EVPL protein (PMID 38598786)
- [Sodium Chloride co-treated with Furaldehyde] results in decreased expression of and affects the localization of EWSR1 protein (PMID 38598786)
- [pyrogallol 1,3-dimethyl ether co-treated with Furaldehyde] results in increased expression of and affects the localization of F11R protein (PMID 38598786)
- [Sodium Chloride co-treated with Furaldehyde] results in increased expression of F11R protein (PMID 38598786)
- [Sodium Chloride co-treated with Furaldehyde] results in increased expression of and affects the localization of FABP5 protein (PMID 38598786)
- [Sodium Chloride co-treated with Furaldehyde] results in increased expression of FABP5 protein (PMID 38598786)
- [Sodium Chloride co-treated with Furaldehyde] results in increased expression of and affects the localization of FAM162A protein (PMID 38598786)
- [Sodium Chloride co-treated with Furaldehyde] results in increased expression of FAM162A protein (PMID 38598786)
- [Furaldehyde co-treated with pyrogallol 1,3-dimethyl ether] results in increased expression of FAM3C protein (PMID 38598786)
- [Sodium Chloride co-treated with Furaldehyde] results in decreased expression of FAM3C protein (PMID 38598786)
- [Sodium Chloride co-treated with Furaldehyde] results in increased expression of and affects the localization of FAM3C protein (PMID 38598786)
- [Sodium Chloride co-treated with Furaldehyde] results in decreased expression of and affects the localization of FAM83A protein (PMID 38598786)
- [Sodium Chloride co-treated with Furaldehyde] results in decreased expression of FAM83A protein (PMID 38598786)
- [pyrogallol 1,3-dimethyl ether co-treated with Furaldehyde] results in decreased expression of and affects the localization of FAM83H protein (PMID 38598786)
- [Sodium Chloride co-treated with Furaldehyde] results in decreased expression of FAM83H protein (PMID 38598786)
- [Furaldehyde co-treated with pyrogallol 1,3-dimethyl ether] results in decreased expression of FARSA protein (PMID 38598786)
- [pyrogallol 1,3-dimethyl ether co-treated with Furaldehyde] results in increased expression of and affects the localization of FARSA protein (PMID 38598786)
- [Sodium Chloride co-treated with Furaldehyde] results in decreased expression of FARSA protein (PMID 38598786)
- [Sodium Chloride co-treated with Furaldehyde] results in increased expression of and affects the localization of FARSA protein (PMID 38598786)
- [Furaldehyde co-treated with pyrogallol 1,3-dimethyl ether] results in decreased expression of FARSB protein (PMID 38598786)
- [Sodium Chloride co-treated with Furaldehyde] results in decreased expression of FARSB protein (PMID 38598786)
- [Sodium Chloride co-treated with Furaldehyde] results in increased expression of and affects the localization of FARSB protein (PMID 38598786)
- [Furaldehyde co-treated with pyrogallol 1,3-dimethyl ether] results in decreased expression of FASN protein (PMID 38598786)
- [Sodium Chloride co-treated with Furaldehyde] results in decreased expression of FASN protein (PMID 38598786)
- [Sodium Chloride co-treated with Furaldehyde] results in increased expression of and affects the localization of FASN protein (PMID 38598786)
- [Sodium Chloride co-treated with Furaldehyde] results in decreased expression of and affects the localization of FBL protein (PMID 38598786)
- [pyrogallol 1,3-dimethyl ether co-treated with Furaldehyde] results in decreased expression of and affects the localization of FBLIM1 protein (PMID 38598786)
- [Sodium Chloride co-treated with Furaldehyde] results in decreased expression of and affects the localization of FBLIM1 protein (PMID 38598786)
- [Sodium Chloride co-treated with Furaldehyde] results in increased expression of and affects the localization of FDPS protein (PMID 38598786)
- [Sodium Chloride co-treated with Furaldehyde] results in decreased expression of FDXR protein (PMID 38598786)
- [Sodium Chloride co-treated with Furaldehyde] results in increased expression of and affects the localization of FERMT1 protein (PMID 38598786)
- [pyrogallol 1,3-dimethyl ether co-treated with Furaldehyde] results in increased expression of and affects the localization of FH protein (PMID 38598786)
- [Sodium Chloride co-treated with Furaldehyde] results in increased expression of and affects the localization of FH protein (PMID 38598786)
- [Sodium Chloride co-treated with Furaldehyde] results in increased expression of FKBP3 protein (PMID 38598786)
- [Furaldehyde co-treated with pyrogallol 1,3-dimethyl ether] results in decreased expression of FKBP4 protein (PMID 38598786)
- [Sodium Chloride co-treated with Furaldehyde] results in increased expression of and affects the localization of FKBP4 protein (PMID 38598786)
- [pyrogallol 1,3-dimethyl ether co-treated with Furaldehyde] results in decreased expression of and affects the localization of FLG protein (PMID 38598786)
- [Sodium Chloride co-treated with Furaldehyde] results in increased expression of and affects the localization of FLG protein (PMID 38598786)
- [Sodium Chloride co-treated with Furaldehyde] results in increased expression of FLG protein (PMID 38598786)
- [pyrogallol 1,3-dimethyl ether co-treated with Furaldehyde] results in decreased expression of and affects the localization of FLG2 protein (PMID 38598786)
- [Sodium Chloride co-treated with Furaldehyde] results in increased expression of and affects the localization of FLG2 protein (PMID 38598786)
- [Sodium Chloride co-treated with Furaldehyde] results in decreased expression of FLII protein (PMID 38598786)
- [Sodium Chloride co-treated with Furaldehyde] results in increased expression of and affects the localization of FLII protein (PMID 38598786)
- [pyrogallol 1,3-dimethyl ether co-treated with Furaldehyde] results in decreased expression of and affects the localization of FLNA protein (PMID 38598786)
- [Sodium Chloride co-treated with Furaldehyde] results in decreased expression of FLNA protein (PMID 38598786)
- [Sodium Chloride co-treated with Furaldehyde] results in increased expression of and affects the localization of FLNA protein (PMID 38598786)
- [pyrogallol 1,3-dimethyl ether co-treated with Furaldehyde] results in decreased expression of and affects the localization of FLNB protein (PMID 38598786)
- [Sodium Chloride co-treated with Furaldehyde] results in decreased expression of FLNB protein (PMID 38598786)
- [Sodium Chloride co-treated with Furaldehyde] results in increased expression of and affects the localization of FLNB protein (PMID 38598786)
- [Sodium Chloride co-treated with Furaldehyde] results in decreased expression of FLNC protein (PMID 38598786)
- [Sodium Chloride co-treated with Furaldehyde] results in increased expression of and affects the localization of FLNC protein (PMID 38598786)
- [Sodium Chloride co-treated with Furaldehyde] results in increased expression of and affects the localization of FSCN1 protein (PMID 38598786)
- [Sodium Chloride co-treated with Furaldehyde] results in decreased expression of and affects the localization of FUBP1 protein (PMID 38598786)
- [Sodium Chloride co-treated with Furaldehyde] results in increased expression of FUBP1 protein (PMID 38598786)
- [Sodium Chloride co-treated with Furaldehyde] results in decreased expression of and affects the localization of FUS protein (PMID 38598786)
- [Sodium Chloride co-treated with Furaldehyde] results in increased expression of FUS protein (PMID 38598786)
- [Sodium Chloride co-treated with Furaldehyde] results in decreased expression of and affects the localization of G3BP1 protein (PMID 38598786)
- [Sodium Chloride co-treated with Furaldehyde] results in increased expression of G3BP1 protein (PMID 38598786)
- [Furaldehyde co-treated with pyrogallol 1,3-dimethyl ether] results in decreased expression of G6PD protein (PMID 38598786)
- [pyrogallol 1,3-dimethyl ether co-treated with Furaldehyde] results in decreased expression of and affects the localization of GALK1 protein (PMID 38598786)
- [pyrogallol 1,3-dimethyl ether co-treated with Furaldehyde] results in decreased expression of and affects the localization of GANAB protein (PMID 38598786)
- [Sodium Chloride co-treated with Furaldehyde] results in decreased expression of and affects the localization of GANAB protein (PMID 38598786)
- [pyrogallol 1,3-dimethyl ether co-treated with Furaldehyde] results in decreased expression of and affects the localization of GAPDH protein (PMID 38598786)
- [Sodium Chloride co-treated with Furaldehyde] results in increased expression of and affects the localization of GAPDH protein (PMID 38598786)
- [pyrogallol 1,3-dimethyl ether co-treated with Furaldehyde] results in decreased expression of and affects the localization of GARS1 protein (PMID 38598786)
- [Sodium Chloride co-treated with Furaldehyde] results in increased expression of and affects the localization of GARS1 protein (PMID 38598786)
- [Sodium Chloride co-treated with Furaldehyde] results in decreased expression of GART protein (PMID 38598786)
- [Sodium Chloride co-treated with Furaldehyde] results in increased expression of and affects the localization of GART protein (PMID 38598786)
- [Sodium Chloride co-treated with Furaldehyde] results in decreased expression of GBE1 protein (PMID 38598786)
- [Sodium Chloride co-treated with Furaldehyde] results in increased expression of and affects the localization of GBE1 protein (PMID 38598786)
- [Sodium Chloride co-treated with Furaldehyde] results in decreased expression of GBP6 protein (PMID 38598786)
- [Furaldehyde co-treated with pyrogallol 1,3-dimethyl ether] results in increased expression of GCN1 protein (PMID 38598786)
- [Sodium Chloride co-treated with Furaldehyde] results in decreased expression of GCN1 protein (PMID 38598786)
- [pyrogallol 1,3-dimethyl ether co-treated with Furaldehyde] results in increased expression of and affects the localization of GDI2 protein (PMID 38598786)
- [Sodium Chloride co-treated with Furaldehyde] results in increased expression of and affects the localization of GDI2 protein (PMID 38598786)
- [Sodium Chloride co-treated with Furaldehyde] results in increased expression of GDI2 protein (PMID 38598786)
- [Sodium Chloride co-treated with Furaldehyde] results in decreased expression of GFPT1 protein (PMID 38598786)
- [Sodium Chloride co-treated with Furaldehyde] results in increased expression of and affects the localization of GFPT1 protein (PMID 38598786)
- [Furaldehyde co-treated with pyrogallol 1,3-dimethyl ether] results in increased expression of GLG1 protein (PMID 38598786)
- [Sodium Chloride co-treated with Furaldehyde] results in increased expression of and affects the localization of GLG1 protein (PMID 38598786)
- [Sodium Chloride co-treated with Furaldehyde] results in increased expression of GLG1 protein (PMID 38598786)
- [Sodium Chloride co-treated with Furaldehyde] results in increased expression of and affects the localization of GLRX3 protein (PMID 38598786)
- [Sodium Chloride co-treated with Furaldehyde] results in increased expression of GLRX3 protein (PMID 38598786)
- [Sodium Chloride co-treated with Furaldehyde] results in increased expression of and affects the localization of GLTP protein (PMID 38598786)
- [Sodium Chloride co-treated with Furaldehyde] results in increased expression of and affects the localization of GLUD1 protein (PMID 38598786)
- [Furaldehyde co-treated with pyrogallol 1,3-dimethyl ether] results in decreased expression of GM2A protein (PMID 38598786)
- [Sodium Chloride co-treated with Furaldehyde] results in decreased expression of GM2A protein (PMID 38598786)
- [Sodium Chloride co-treated with Furaldehyde] results in increased expression of and affects the localization of GM2A protein (PMID 38598786)
- [Sodium Chloride co-treated with Furaldehyde] results in decreased expression of and affects the localization of GNA11 protein (PMID 38598786)
- [Sodium Chloride co-treated with Furaldehyde] results in decreased expression of and affects the localization of GNA15 protein (PMID 38598786)
- [Sodium Chloride co-treated with Furaldehyde] results in decreased expression of and affects the localization of GNAQ protein (PMID 38598786)
- [pyrogallol 1,3-dimethyl ether co-treated with Furaldehyde] results in decreased expression of and affects the localization of GNAS protein (PMID 38598786)
- [Sodium Chloride co-treated with Furaldehyde] results in decreased expression of and affects the localization of GNAS protein (PMID 38598786)
- [Sodium Chloride co-treated with Furaldehyde] results in decreased expression of and affects the localization of GNB2 protein (PMID 38598786)
- [pyrogallol 1,3-dimethyl ether co-treated with Furaldehyde] results in decreased expression of and affects the localization of GNG12 protein (PMID 38598786)
